VASH1: pathway-derived functional interactions
Reactome functional interaction network. Organism: Homo sapiens.

- VASH1 is functionally linked, without direction, to [same complex] SVBP.